PSCA: pathway-derived functional interactions
Reactome functional interaction network. Organism: Homo sapiens.

- PSCA is acted on by [catalysis] GPLD1.